# putative transposase
KEGG ortholog K07494
